# Tlr9-Hsp90b1-Cnpy3 complex
Organism: Mus musculus
Source: CORUM 5.0

Subunits:
1. Cnpy3
2. Hsp90b1
3. Tlr9